Ortholog: beta-lactamase class D OXA-23
KEGG ortholog K18793
Symbol: blaOXA-23
EC: 3.5.2.6

## Pathways
* beta-Lactam resistance (map01501)

## Modules
* Carbapenem resistance (M00851)

## Functional classification
* KEGG Orthology (KO) > Brite Hierarchies > Protein families: signaling and cellular processes > Antimicrobial resistance genes
* Enzymes > 3. Hydrolases > 3.5  Acting on carbon-nitrogen bonds, other than peptide bonds > 3.5.2  In cyclic amides > 3.5.2.6  beta-lactamase
* Antimicrobial resistance genes > Gene variants > beta-Lactamase genes > Class D [MT]
* Antimicrobial resistance: KEGG signatures [br01600.html] > Signature KOs for antimicrobial resistance

## Cross-references
* COG: COG2602
* GO: 0008800 0008658

## References
* Donald HM et al. Sequence analysis of ARI-1, a novel OXA beta-lactamase, responsible for imipenem resistance in Acinetobacter baumannii 6B92. Antimicrob Agents Chemother 44:196-9 (2000) doi:10.1128/AAC.44.1.196-199.2000
